Ortholog: transcription factor-like 5
KEGG ortholog K09092
Symbol: TCFL5, CHA

## Functional classification
* KEGG Orthology (KO) > Brite Hierarchies > Protein families: genetic information processing > Transcription factors
* Transcription factors > Eukaryotic type > Basic helix-loop-helix (bHLH) > Hairy, Hairy/E(SPL)

## Genes in model organisms
* Homo sapiens (human): TCFL5
* Mus musculus (house mouse): Tcfl5
* Rattus norvegicus (rat): Tcfl5

## References
* Girones N et al. Dominant T- and B-cell epitopes in an autoantigen linked to Chagas' disease. J Clin Invest 107:985-93 (2001) doi:10.1172/JCI10734
